probable transcriptional regulator (PA1141)

Organism: Pseudomonas aeruginosa PAO1
Location: Cytoplasmic
General function: regulation of transcription, DNA-templated
Specific function: sequence-specific DNA binding transcription factor activity

Gene Ontology:
Function: sequence-specific DNA binding transcription factor activity
Process: regulation of transcription, DNA-templated